MKI67IP: innate immunity interactions
Curated in InnateDB. Organism: Homo sapiens.

RNF2 (RING1B) physically associates with NIFK (MKI67IP) (physical association). coimmunoprecipitation, epithelial cell, prostate gland, PMID 24457600